Reaction: H2O + 5'-L-Lysyl-floxuridine <-> L-Lysine + 5-Fluorodeoxyuridine (SABIO-RK)

Sus scrofa: carboxylesterase (EC 3.1.1.1), Q29550. Source: Nucleoside ester prodrug substrate specificity of liver carboxylesterase (PMID 16223870).
  - H2O + 5'-L-Lysyl-floxuridine => 5-Fluorodeoxyuridine + L-Lysine; tissue liver; pH 7.4, 37 °C; concentration(unknown compound) 0.044 mg/ml, kcat 0.3817 ± 0.01 s^-1, concentration(5'-L-Lysyl-floxuridine) 7.8e-05 to 0.005 M, kcat/Km(5'-L-Lysyl-floxuridine) 61.67 M^-1 s^-1, Km(5'-L-Lysyl-floxuridine) 0.00625 ± 0.00034 M, Vmax 1.85e-05 ± 5e-07 mol s^-1 g^-1